MNXR160532: Peroxide from FADH2 (sponaneous)

Reaction: FADH2 + 2 H(+) + O2 = FAD + H2O2
Mass and charge balanced.

The same reaction in each source database:
- BiGG PEROX_x (Peroxide from FADH2 (sponaneous)): Hydrogen peroxide + Flavin adenine dinucleotide oxidized = O2 O2 + Flavin adenine dinucleotide reduced
- Rhea 40215: FADH2 + O2 = FAD + H2O2 + H(+)
